AhR activation leading to hepatic steatosis
Organism: Homo sapiens. WikiPathways WP5660.
Classified as: liver disease pathway; fatty liver disease; hepatocyte

Molecular Adverse Outcome Pathway for AOP 57, "AhR activation leading to hepatic steatosis". Key Event nodes and the relationships between them are from AOP-Wiki RDF 97191db (2026-08-01); the green pathway nodes are the molecular pathways mapped to each Key Event and approved in the molAOP Builder (snapshot 2026-08-13).

Steps of the pathway:
- KE18: Activation, AhR -- [Aryl hydrocarbon receptor pathway]
- KE18: Activation, AhR leads to KE451: Inhibition, Mitochondrial fatty acid beta- oxidation
- KE18: Activation, AhR leads to KE450: Decrease, Very low-density lipoprotein export capacity
- KE18: Activation, AhR leads to KE216: Decreased, PCK1 expression (control point for glycolysis/gluconeogenesis pathway)
- KE18: Activation, AhR leads to KE462: Up Regulation, SCD-1
- KE18: Activation, AhR leads to KE466: Up Regulation, LDLR (low density lipoprotein receptor)
- KE18: Activation, AhR leads to KE54: Up Regulation, CD36
- KE18: Activation, AhR leads to KE80: Up Regulation, CYP1A1
- KE451: Inhibition, Mitochondrial fatty acid beta- oxidation -- [Fatty acid beta-oxidation]
- KE451: Inhibition, Mitochondrial fatty acid beta- oxidation -- [Mitochondrial long chain fatty acid beta- oxidation]
- KE451: Inhibition, Mitochondrial fatty acid beta- oxidation leads to KE327: Accumulation, Fatty acid
- KE327: Accumulation, Fatty acid -- [Fatty acid beta-oxidation]
- KE327: Accumulation, Fatty acid -- [Fatty acid biosynthesis]
- KE327: Accumulation, Fatty acid -- [Fatty acid transporters]
- KE327: Accumulation, Fatty acid leads to KE459: Increase, Liver steatosis
- KE459: Increase, Liver steatosis -- [Fatty acid beta-oxidation]
- KE459: Increase, Liver steatosis -- [Lipid metabolism pathway]
- KE459: Increase, Liver steatosis -- [Fatty acid transporters]
- KE459: Increase, Liver steatosis -- [Fatty acid and lipoprotein transport in hepatocytes]
- KE450: Decrease, Very low-density lipoprotein export capacity -- [Fatty acid and lipoprotein transport in hepatocytes]
- KE450: Decrease, Very low-density lipoprotein export capacity leads to KE459: Increase, Liver steatosis
- KE216: Decreased, PCK1 expression (control point for glycolysis/gluconeogenesis pathway) -- [Glycolysis and gluconeogenesis]
- KE216: Decreased, PCK1 expression (control point for glycolysis/gluconeogenesis pathway) leads to KE327: Accumulation, Fatty acid
- KE462: Up Regulation, SCD-1 leads to KE291: Accumulation, Triglyceride
- KE291: Accumulation, Triglyceride -- [Triacylglyceride synthesis]
- KE291: Accumulation, Triglyceride -- [Fatty acid and lipoprotein transport in hepatocytes]
- KE291: Accumulation, Triglyceride leads to KE459: Increase, Liver steatosis
- KE466: Up Regulation, LDLR (low density lipoprotein receptor) leads to KE467: Increased, LDL uptake
- KE467: Increased, LDL uptake leads to KE327: Accumulation, Fatty acid
- KE54: Up Regulation, CD36 leads to KE465: Increased, Fatty acid influx
- KE465: Increased, Fatty acid influx -- [Fatty acid transporters]
- KE465: Increased, Fatty acid influx leads to KE327: Accumulation, Fatty acid

Linked pathways: Mitochondrial long chain fatty acid beta- oxidation; Triacylglyceride synthesis; Fatty acid biosynthesis; Fatty acid and lipoprotein transport in hepatocytes; Fatty acid beta-oxidation; Fatty acid transporters; Glycolysis and gluconeogenesis; Aryl hydrocarbon receptor pathway; Lipid metabolism pathway
Notes on components:
- [Mitochondrial long chain fatty acid beta- oxidation]: molAOP Builder mapping: high confidence, causative connection; assessment relationship=causative, basis=known, specificity=specific, coverage=keysteps; approved 2026-07-29T16:51:24.926471
- [Triacylglyceride synthesis]: molAOP Builder mapping: high confidence, causative connection; assessment relationship=causative, basis=known, specificity=specific, coverage=keysteps; approved 2026-07-29T16:51:24.931348
- [Fatty acid biosynthesis]: molAOP Builder mapping: medium confidence, causative connection; assessment relationship=causative, basis=possible, specificity=includes, coverage=minor; approved 2026-07-29T16:51:24.931128
- [Fatty acid and lipoprotein transport in hepatocytes]: molAOP Builder mapping: medium confidence, causative connection; assessment relationship=causative, basis=likely, specificity=includes, coverage=keysteps; approved 2026-07-29T16:50:50.246329
- [Fatty acid beta-oxidation]: molAOP Builder mapping: high confidence, causative connection; assessment relationship=causative, basis=known, specificity=specific, coverage=complete; approved 2026-07-29T16:51:24.930192
- [Fatty acid transporters]: molAOP Builder mapping: medium confidence, undefined connection; assessment relationship=None, basis=None, specificity=None, coverage=None; approved 2026-04-12T16:58:33.573911
- [Glycolysis and gluconeogenesis]: molAOP Builder mapping: high confidence, causative connection; assessment relationship=causative, basis=known, specificity=includes, coverage=keysteps; approved 2026-07-29T16:51:24.931928
- [Fatty acid transporters]: molAOP Builder mapping: medium confidence, causative connection; assessment relationship=causative, basis=likely, specificity=includes, coverage=keysteps; approved 2026-07-29T16:51:24.931048
- [Fatty acid and lipoprotein transport in hepatocytes]: molAOP Builder mapping: high confidence, causative connection; assessment relationship=causative, basis=likely, specificity=includes, coverage=keysteps; approved 2026-07-29T16:51:24.931274
- [Fatty acid beta-oxidation]: molAOP Builder mapping: medium confidence, undefined connection; assessment relationship=None, basis=None, specificity=None, coverage=None; approved 2026-04-12T16:58:52.473186
- [Fatty acid and lipoprotein transport in hepatocytes]: molAOP Builder mapping: high confidence, causative connection; assessment relationship=causative, basis=known, specificity=includes, coverage=keysteps; approved 2026-07-29T16:51:24.930398
- [Fatty acid beta-oxidation]: molAOP Builder mapping: high confidence, causative connection; assessment relationship=causative, basis=known, specificity=includes, coverage=keysteps; approved 2026-07-29T16:51:24.931201
- [Aryl hydrocarbon receptor pathway]: molAOP Builder mapping: high confidence, causative connection; assessment relationship=None, basis=None, specificity=None, coverage=None; approved 2026-04-12T16:58:05.530964
- [Lipid metabolism pathway]: molAOP Builder mapping: high confidence, other connection; assessment relationship=None, basis=None, specificity=None, coverage=None; approved 2026-04-12T16:58:26.778742
- [Fatty acid transporters]: molAOP Builder mapping: high confidence, causative connection; assessment relationship=None, basis=None, specificity=None, coverage=None; approved 2026-04-12T21:39:43.862998
References:
- Martens M et al. (2022) Providing Adverse Outcome Pathways from the AOP-Wiki in a Semantic Web Format to Increase Usability and Accessibility of the Content Appl In Vitro Toxicol. PMID 35388368
- Martens M et al. (2018) Introducing WikiPathways as a Data-Source to Support Adverse Outcome Pathways for Regulatory Risk Assessment of Chemicals and Nanomaterials Front Genet. PMID 30622555